Reaction catalysed:
- hydrocaffeoyl-CoA + 2 reduced [2Fe-2S]-[ferredoxin] + 2 NAD(+) = (E)-caffeoyl-CoA + 2 oxidized [2Fe-2S]-[ferredoxin] + 2 NADH
Rhea reactions: hydrocaffeoyl-CoA + 2 reduced [2Fe-2S]-[ferredoxin] + 2 NAD(+) = (E)-caffeoyl-CoA + 2 oxidized [2Fe-2S]-[ferredoxin] + 2 NADH (RHEA:46956)
Cofactors recorded on its proteins: FAD (3), AMP (1), [4Fe-4S] cluster (1)

Swiss-Prot proteins (3 in 1 organisms):
- Acetobacterium woodii (strain ATCC 29683 / DSM 1030 / JCM 2381 / KCTC 1655 / WB1): carC (H6LGM6), carD (H6LGM7), carE (H6LGM8)

This is EC 1.3.1.108, caffeoyl-CoA reductase.
Other names: caffeoyl-CoA reductase-Etf complex; electron-bifurcating caffeoyl-CoA reductase
Class: Oxidoreductases (EC 1.-.-.-) > Acting on the CH-CH group of donors (EC 1.3.-.-) > With NAD(+) or NADP(+) as acceptor (EC 1.3.1.-)
Comments:
- The enzyme, characterized from the bacterium Acetobacterium woodii, couples the endergonic ferredoxin reduction with NADH as reductant to the exergonic reduction of caffeoyl-CoA with the same reductant.
- It uses the mechanism of electron bifurcation to overcome the steep energy barrier in ferredoxin reduction.
- It also reduces 4-coumaroyl-CoA and feruloyl-CoA.
